MNXR167851: reaction in the MetaNetX namespace

Reaction: (5Z,8Z,11Z,14Z)-eicosatetraenoate + a 1-acyl-sn-glycero-3-phosphoethanolamine = 1-acyl-2-(5Z,8Z,11Z,14Z)-eicosatetraenoyl-sn-glycero-3-phosphoethanolamine + H2O
Not balanced or not checked.
Compounds:
- (5Z,8Z,11Z,14Z)-eicosatetraenoate (MNXM1107770; chebi:32395), C20H31O2, charge -1, SMILES CCCCC/C=C\C/C=C\C/C=C\C/C=C\CCCC(=O)[O-]
- a 1-acyl-sn-glycero-3-phosphoethanolamine (MNXM1107784; chebi:64381), C6H13NO7P*, charge 0, SMILES [*]C(=O)OC[C@@H](O)COP(=O)([O-])OCC[NH3+]
- 1-acyl-2-(5Z,8Z,11Z,14Z)-eicosatetraenoyl-sn-glycero-3-phosphoethanolamine (MNXM146778; chebi:75067), C26H43NO8P*, charge 0, SMILES [*]C(=O)OC[C@H](COP(=O)([O-])OCC[NH3+])OC(=O)CCC/C=C\C/C=C\C/C=C\C/C=C\CCCCC
- H2O (WATER; mnx:WATER), H2O, charge 0, SMILES [H]O[H]

The same reaction in each source database:
- Rhea 40647: 1-acyl-2-(5Z,8Z,11Z,14Z)-eicosatetraenoyl-sn-glycero-3-phosphoethanolamine + H2O = a 1-acyl-sn-glycero-3-phosphoethanolamine + (5Z,8Z,11Z,14Z)-eicosatetraenoate + H(+)
